MNXR135925: phosphatidylglycerol transport via ABC system (n-C12:0, periplasm)

Reaction: Phosphatidylglycerol didodecanoyl [side 1] + H(+) [side 2] + ADP [side 2] + phosphate [side 2] = Phosphatidylglycerol didodecanoyl [side 2] + ATP [side 2] + H2O [side 2]
Mass and charge balanced. Transport between compartments.

The same reaction in each source database:
- ModelSEED rxn09085 (phosphatidylglycerol transport via ABC system (n-C12:0, periplasm); PG120abcpp; phosphatidylglycerol transport via ABC system (n-C12:0)): H2O [inside] + ATP [inside] + Phosphatidylglycerol didodecanoyl [inside] = ADP [inside] + Phosphate [inside] + H+ [inside] + Phosphatidylglycerol didodecanoyl [outside]
